MNXR119071: reaction in the MetaNetX namespace

Reaction: H(+) + CoA + cyclohexane-1-carboxylate = cyclohexane-1-carbonyl-CoA + H2O
Mass and charge balanced.
EC numbers: 3.1.2

The same reaction in each source database:
- MetaCyc RXN-15010: cyclohexane-1-carbonyl-CoA + H2O => cyclohexane-1-carboxylate + coenzyme A + H+
- ModelSEED rxn40785: H2O + Cyclohexane-1-carboxyl-CoA = CoA + H+ + Hexahydrobenzoic acid
